Zinc
Mytilus galloprovincialis, Comparative Toxicogenomics Database, MeSH D015032

Zinc affects the activity of protein:
- SLC9C1 (PMID 16904382)

Interactions in context:
- PPARG protein affects the reaction [Zinc results in increased abundance of Reactive Oxygen Species] (PMID 16737744)
